ENTPD6 (ectonucleoside triphosphate diphosphohydrolase 6 (putative))
Signalling relations curated in SPIKE. Organism: Homo sapiens.

- Interacts with: ATXN1 (IP) [PMID 16713569]